Reaction: UDP-N-acetyl-alpha-D-galactosamine (MNXM1100890) + GLYCOPROTEIN-ETCETERA-GALACTOSE (MNXM526025) = UDP (MNXM1102128) + an N-acetyl-alpha-D-galactosaminyl-(1->3)-[alpha-L-fucosyl-(1->2)]-beta-D-galactosyl derivative (MNXM7402)
Not balanced or not checked.
Compounds:
- UDP-N-acetyl-alpha-D-galactosamine (MNXM1100890; chebi:67138), C17H25N3O17P2, charge -2, SMILES CC(=O)N[C@H]1[C@@H](OP(=O)([O-])OP(=O)([O-])OC[C@H]2O[C@@H](N3C=CC(=O)NC3=O)[C@H](O)[C@@H]2O)O[C@H](CO)[C@H](O)[C@@H]1O
- GLYCOPROTEIN-ETCETERA-GALACTOSE (MNXM526025; seedM:cpd27125), C12H21O10*, charge 0, SMILES [*]O[C@@H]1O[C@H](CO)[C@H](O)[C@H](O)[C@H]1O[C@@H]1O[C@@H](C)[C@@H](O)[C@@H](O)[C@@H]1O
- UDP (MNXM1102128; chebi:58223), C9H11N2O12P2, charge -3, SMILES O=C1C=CN([C@@H]2O[C@H](COP(=O)([O-])OP(=O)([O-])[O-])[C@@H](O)[C@H]2O)C(=O)N1
- an N-acetyl-alpha-D-galactosaminyl-(1->3)-[alpha-L-fucosyl-(1->2)]-beta-D-galactosyl derivative (MNXM7402; chebi:140559), C20H34NO15*, charge 0, SMILES [*]O[C@@H]1O[C@H](CO)[C@H](O)[C@H](O[C@H]2O[C@H](CO)[C@H](O)[C@H](O)[C@H]2NC(C)=O)[C@H]1O[C@@H]1O[C@@H](C)[C@@H](O)[C@@H](O)[C@@H]1O

The same reaction in each source database:
- ModelSEED: UDP-N-acetyl-D-galactosamine + GLYCOPROTEIN-ETCETERA-GALACTOSE = UDP + N-Acetyl-alpha-D-galactosaminyl-(1,3)-[alpha-L-fucosyl-(1,2)]-D- galactoside

Names: histo-blood group A glycosyltransferase (Fucalpha1->2Galalpha1->3-N-acetylgalactosaminyltransferase); 2.4.1.40-RXN.c; A-transferase; UDP-GalNAc:Fucalpha1->2Galalpha1->3-N-acetylgalactosaminyltransferase; UDP-N-acetyl-D-galactosamine:alpha-L-fucosyl-1,2-D-galactose 3-N-acetyl-D-galactosaminyltransferase; UDP-N-acetyl-D-galactosamine:glycoprotein-alpha-L-fucosyl-(1,2)-D-galactose 3-N-acetyl-D-galactosaminyltransferase; UDP-N-acetyl-D-galactosamine:glycoprotein-alpha-L-fucosyl-(1->2)-D-galactose 3-N-acetyl-D-galactosaminyltransferase; alpha-3-N-acetylgalactosaminyltransferase; blood-group substance A-dependent acetylgalactosaminyltransferase; blood-group substance alpha-acetyltransferase; fucosylgalactose acetylgalactosaminyltransferase; glycoprotein-fucosylgalactoside alpha-N-acetylgalactosaminyltransferase; histo-blood group A acetylgalactosaminyltransferase; histo-blood group A transferase
EC numbers: 2.4.1.40 (glycoprotein-fucosylgalactoside alpha-N-acetylgalactosaminyltransferase)
Source identifiers: ModelSEED rxn17595
MetaNetX MNXR174135
